Curated chemical-gene interactions, Comparative Toxicogenomics Database
Organism: Homo sapiens

The compound results in increased expression of mRNA:
- FXN (PMID 33028632)

The compound results in increased expression of protein:
- FXN (PMID 33028632)

The compound binds to protein:
- KMT5B (PMID 33028632)

Interactions in context:
- FXN protein alternative form results in increased susceptibility to the compound (PMID 33028632)

Effects on cell and tissue processes:
- [FXN protein alternative form results in increased susceptibility to the compound] which results in increased histone H4-K20 methylation, in HEK293 Cells (PMID 33028632)
- [FXN protein alternative form results in increased susceptibility to the compound] which results in increased histone H4-K20 methylation, in Fibroblasts, Cells, Cultured (PMID 33028632)
- [FXN protein alternative form results in increased susceptibility to the compound] which results in decreased histone H4-K20 trimethylation, in HEK293 Cells (PMID 33028632)
- [FXN protein alternative form results in increased susceptibility to the compound] which results in decreased histone H4-K20 trimethylation, in Fibroblasts, Cells, Cultured (PMID 33028632)

Compound: A-196 compound (MeSH C000618381)
